Ceacam1 (MGI:MGI:1347245)
GO-CAM causal activity model. Organism: Mus musculus.

Annotated activities:
- PR:000044465 acts causally upstream of or within positive regulation of calcineurin-NFAT signaling cascade (occurs in effector memory CD4-positive, alpha-beta T cell; occurs in mesenteric lymph node) [mutant phenotype: PMID 23123061]
- PR:000044465 acts causally upstream of or within positive regulation of immunoglobulin production (occurs in Peyer's patch) [mutant phenotype: PMID 23123061]
- PR:000044489 acts causally upstream of or within host-mediated activation of viral process [mutant phenotype: PMID 11483763]
- PR:000044465 acts causally upstream of or within positive regulation of CD4-positive, alpha-beta T cell activation (occurs in naive T cell; occurs in spleen) [mutant phenotype: PMID 23123061]
- PR:000044467 acts causally upstream of or within host-mediated suppression of viral proces [mutant phenotype: PMID 9343248]
- Ceacam1 acts causally upstream of or within negative regulation of interleukin-2 production (occurs in T cell) [mutant phenotype: PMID 17081782]
- PR:000044467 acts causally upstream of or within host-mediated suppression of viral genome replication (occurs in macrophage) [mutant phenotype: PMID 6327825]
- PR:000044463 acts causally upstream of or within negative regulation of interleukin-2 production (occurs in T cell) [mutant phenotype: PMID 17081782]
- PR:000044465 acts causally upstream of or within positive regulation of activation-induced cell death of T cells (occurs in T cell; occurs in spleen) [mutant phenotype: PMID 23123061]
- Ceacam1 acts causally upstream of or within negative regulation of T cell proliferation (occurs in T cell) [mutant phenotype: PMID 17081782]
- PR:000044465 acts causally upstream of or within calcium-independent cell-cell adhesion [direct assay: PMID 1633107]
- PR:000044469 acts causally upstream of or within host-mediated suppression of viral proces [direct assay: PMID 19358828]
- PR:000044465 acts causally upstream of or within positive regulation of T cell proliferation (occurs in spleen; occurs in T cell) [mutant phenotype: PMID 23123061]
- PR:000044463 acts causally upstream of or within negative regulation of T cell proliferation (occurs in T cell; occurs in spleen) [mutant phenotype: PMID 23123061]
- PR:000044465 acts causally upstream of or within Peyer's patch development (occurs in Peyer's patch) [mutant phenotype: PMID 23123061]
- Ceacam1 acts causally upstream of or within positive regulation of JNK cascade (occurs in B cell) [direct assay: PMID 12832451]
- Ceacam1 acts causally upstream of or within homophilic cell-cell adhesion [direct assay: PMID 10491101]
- Ceacam1 acts causally upstream of or within negative regulation of JNK cascade (occurs in T cell) [mutant phenotype: PMID 17081782]
- PR:000044463 acts causally upstream of or within negative regulation of T cell proliferation [mutant phenotype: PMID 17081782]
- Ceacam1 acts causally upstream of or within negative regulation of cytokine production (occurs in T cell) [mutant phenotype: PMID 17081782]
- PR:000044465 acts causally upstream of or within positive regulation of CD4-positive, alpha-beta T cell proliferation (occurs in effector memory CD4-positive, alpha-beta T cell; occurs in spleen) [mutant phenotype: PMID 23123061]
- PR:000044465 acts causally upstream of or within symbiont entry into host cell [direct assay: PMID 1719235]
- PR:000044465 acts causally upstream of or within positive regulation of CD8-positive, alpha-beta T cell activation (occurs in naive T cell; occurs in colon lamina propria) [mutant phenotype: PMID 23123061]
- Ceacam1 acts causally upstream of or within negative regulation of osteoclast differentiation [mutant phenotype: PMID 25490771]
- PR:000044465 acts causally upstream of or within positive regulation of CD4-positive, alpha-beta T cell activation (occurs in naive T cell; occurs in colon lamina propria) [mutant phenotype: PMID 23123061]
- PR:000044466 acts causally upstream of or within host-mediated activation of viral process [mutant phenotype: PMID 9343248]
- PR:000044465 acts causally upstream of or within positive regulation of CD8-positive, alpha-beta T cell activation (occurs in mesenteric lymph node; occurs in naive T cell) [mutant phenotype: PMID 23123061]
- PR:000044490 acts causally upstream of or within host-mediated suppression of viral proces [mutant phenotype: PMID 11483763]
- PR:000044465 acts causally upstream of or within positive regulation of CD4-positive, alpha-beta T cell activation (occurs in mesenteric lymph node; occurs in naive T cell) [mutant phenotype: PMID 23123061]
- Ceacam1 acts causally upstream of or within positive regulation of MAP kinase activity [sequence orthology: PMID 11994468]
- Ceacam1 acts causally upstream of or within calcium-dependent cell-cell adhesion [direct assay: PMID 1985902]
- PR:000044465 acts causally upstream of or within positive regulation of CD8-positive, alpha-beta T cell activation (occurs in Peyer's patch; occurs in naive T cell) [mutant phenotype: PMID 23123061]
- Ceacam1 acts causally upstream of or within negative regulation of bone resorption [mutant phenotype: PMID 25490771]
- PR:000044465 acts causally upstream of or within positive regulation of CD8-positive, alpha-beta T cell activation (occurs in naive T cell; occurs in spleen) [mutant phenotype: PMID 23123061]
- PR:000044465 acts causally upstream of or within positive regulation of CD4-positive, alpha-beta T cell activation (occurs in naive T cell; occurs in Peyer's patch) [mutant phenotype: PMID 23123061]
- PR:000044472 has not virion binding [direct assay: PMID 8380065]
- PR:000044489 has not virus receptor activity; occurs in liver [direct assay: PMID 2164599]
- PR:000044490 has not virus receptor activity; occurs in liver [direct assay: PMID 2164599]
- PR:000044464 has protein binding; input Ptpn6 [physical interaction: PMID 9867848]
- PR:000044464 has protein binding; input Ptpn11 [physical interaction: PMID 9867848]
- PR:000044488 has virion binding [direct assay: PMID 8380065]
- PR:000044465 has virion binding [direct assay: PMID 8380065]
- PR:000044465 has virus receptor activity [direct assay: PMID 1719235]
Other statements:
- Ceacam1 (located in ciliary membrane) [direct assay: PMID 22179047]
- Ceacam1 (located in external side of plasma membrane (part of B cell)) [direct assay: PMID 12832451]
- Ceacam1 (located in external side of plasma membrane (part of T cell; part of Peyer's patch)) [direct assay: PMID 23123061]
- Ceacam1 (located in external side of plasma membrane (part of T cell; part of colon lamina propria)) [direct assay: PMID 23123061]
- Ceacam1 (located in external side of plasma membrane (part of T cell; part of mesenteric lymph node)) [direct assay: PMID 23123061]
- Ceacam1 (located in external side of plasma membrane (part of spleen; part of T cell)) [direct assay: PMID 23123061]
- Ceacam1 (located in external side of plasma membrane) [direct assay: PMID 10491101]
- Ceacam1 (located in membrane) [sequence orthology: PMID 11994468]
- Ceacam1 (located in plasma membrane) [direct assay: PMID 22179047]
- PR:000044463 (located in external side of plasma membrane (part of thymus; part of T cell)) [direct assay: PMID 17081782]
- PR:000044465 (located in external side of plasma membrane) [direct assay: PMID 8896983]
- PR:000044469 (located in extracellular region) [direct assay: PMID 19358828]
- PR:000044470 (located in extracellular region) [direct assay: PMID 19358828]
- PR:000044471 (located in extracellular region) [direct assay: PMID 19358828]
- PR:000044489 (located in brush border membrane (part of intestine)) [direct assay: PMID 1648219]
- PR:000044489 (located in membrane (part of colon)) [direct assay: PMID 1648219]
- PR:000044489 (located in membrane (part of colon)) [direct assay: PMID 8402684]
- PR:000044489 (located in membrane (part of liver)) [direct assay: PMID 1648219]
- PR:000044489 (located in membrane (part of liver)) [direct assay: PMID 2164599]
- PR:000044489 (located in membrane (part of liver)) [direct assay: PMID 8402684]
- PR:000044489 (located in membrane (part of small intestine)) [direct assay: PMID 1648219]
- PR:000044490 (located in brush border membrane (part of intestine)) [direct assay: PMID 1648219]
- PR:000044490 (located in membrane (part of colon)) [direct assay: PMID 8402684]
- PR:000044490 (located in membrane (part of liver)) [direct assay: PMID 2164599]
- PR:000044490 (located in membrane (part of liver)) [direct assay: PMID 8402684]
- PR:000044501 (located in brush border membrane (part of intestine)) [direct assay: PMID 1648219]
- PR:000044502 (located in extracellular region (part of small intestine epithelium)) [direct assay: PMID 19358828]
- positive regulation of CD4-positive, alpha-beta T cell activation (occurs in Peyer's patch) [mutant phenotype: PMID 23123061]
- positive regulation of CD4-positive, alpha-beta T cell activation (occurs in colon lamina propria) [mutant phenotype: PMID 23123061]
- positive regulation of CD4-positive, alpha-beta T cell activation (occurs in mesenteric lymph node) [mutant phenotype: PMID 23123061]
- positive regulation of CD4-positive, alpha-beta T cell activation (occurs in spleen) [mutant phenotype: PMID 23123061]
- positive regulation of CD8-positive, alpha-beta T cell activation (occurs in Peyer's patch) [mutant phenotype: PMID 23123061]
- positive regulation of CD8-positive, alpha-beta T cell activation (occurs in colon lamina propria) [mutant phenotype: PMID 23123061]
- positive regulation of CD8-positive, alpha-beta T cell activation (occurs in mesenteric lymph node) [mutant phenotype: PMID 23123061]
- positive regulation of CD8-positive, alpha-beta T cell activation (occurs in spleen) [mutant phenotype: PMID 23123061]
- positive regulation of calcineurin-NFAT signaling cascade (occurs in mesenteric lymph node) [mutant phenotype: PMID 23123061]